Urea degradation in Burkholderia mallei (strain NCTC 10247)

Class: Nitrogen metabolism

Sub-pathway: CO(2) and NH(3) from urea (urease route)
Step 1 of 1: Urease subunit gamma, gene ureA (BMA10247_2055), UniProt A3MMV0, EC 3.5.1.5
  urea + 2 H2O + H(+) = hydrogencarbonate + 2 NH4(+) [RHEA:20557]
  Location: Cytoplasm
  Evidence for the pathway: by sequence model
Step 1 of 1: Urease subunit beta, gene ureB (BMA10247_2056), UniProt A3MMV1, EC 3.5.1.5
  urea + 2 H2O + H(+) = hydrogencarbonate + 2 NH4(+) [RHEA:20557]
  Location: Cytoplasm
  Evidence for the pathway: by sequence model
Step 1 of 1: Urease subunit alpha, gene ureC (BMA10247_2057), UniProt A3MMV2, EC 3.5.1.5
  urea + 2 H2O + H(+) = hydrogencarbonate + 2 NH4(+) [RHEA:20557]
  Cofactors: Ni cation
  Location: Cytoplasm
  Evidence for the pathway: by sequence model
